SynGO synapse annotation of Rpl8
Organism: Mus musculus
Type: Gene Ontology causal activity model
Rationale: 18/5/2018 Pim rule: NAS_CPLX_1 rationale: Ribosomes are present in the axonal compartment (Fig.1, RL22 used as marker protein using the RiboTag mouse line; electron and fluorescence microscopy) and protein translation is shown to occur in this compartment (PMID:27321671). RL8 is a generally accepted constituent of the ribosome. No functions of RL8 are known independent from the ribosomal complex. Inference to term "ribosome (GO:0005840)" part_of "presynapse (GO:0098793)" is trivial. C_ref CC: SynGO ID #1681 ("presynaptic ribosome") P_inf CC: SynGO ID #625 P_inf CC additional: - Bayes et al.(2012), PMID:23071613, TableS1, prep:psd - Distler et al.(2014), PMID:25211037, Table S1, prep:synapse Complex membership: RL8 protein is a fixed member of the 60S ribosomal subunit complex. - Shown in crystal structure (PMID:28138070, see Fig.1, name: ul2) - GO annotations to "structural constituent of ribosome (GO:0003735)" (ISO and IEA). Experimental description: Briefly adult mouse brains (2-16 months, 20 animals, 10 g wet weight) were homogenized ... p. 915

Annotated activities:
1. activity of Rpl8 [PMID 16452087]
   occurs in: ribosome (part of presynapse) [PMID 16452087]

Gene products: Rpl8